CISCA protocol
Homo sapiens, Comparative Toxicogenomics Database, MeSH C031178

Effects on cell and tissue processes:
- CISCA protocol results in increased apoptotic DNA fragmentation, in Blood, Lymphocytes (PMID 10353617)
- Amifostine inhibits the reaction [CISCA protocol results in increased apoptotic process], in Blood, Lymphocytes (PMID 10353617)
- CISCA protocol results in increased apoptotic process, in Blood, Lymphocytes (PMID 10353617)
